Organism: Mus musculus

Receptors in cell-cell communication lists:
1. Acvr1b (Activin receptor type-1B): listed by Cain 2020, ConnectomeDB2025, OmniPath ligrecextra, Skelly 2018; inferred from the human pair; stimulation; PMID 22155034
2. Bmpr1a (Bone morphogenetic protein receptor type-1A): listed by CellTalkDB, ConnectomeDB2025, OmniPath ligrecextra; inferred from the human pair; stimulation; PMID 22155034
3. Acvr1 (Activin receptor type-1): listed by CellTalkDB, ConnectomeDB2025; inferred from the human pair; PMID 22155034
4. Acvr1b+Acvr2a: listed by CellChatDB v2, LIANA mouse consensus; GDF signalling; secreted signaling; KEGG: mmu04350
5. Acvr2a (Activin receptor type-2A): listed by ConnectomeDB2025, OmniPath ligrecextra; inferred from the human pair; stimulation; PMID 22155034
6. Bmpr1b (Bone morphogenetic protein receptor type-1B): listed by CellTalkDB, OmniPath ligrecextra; stimulation; PMID 22155034
7. Bmpr2 (Bone morphogenetic protein receptor type-2): listed by LIANA mouse consensus, OmniPath ligrecextra; stimulation; PMID 27252362
8. Tgfbr1 (TGF-beta receptor type-1): listed by ConnectomeDB2025, OmniPath ligrecextra; stimulation; PMID 21518866
9. Acvr1b+Acvr2b: listed by LIANA mouse consensus
10. Acvr1c (Activin receptor type-1C): listed by OmniPath ligrecextra; stimulation
11. Acvr2b (Activin receptor type-2B): listed by OmniPath ligrecextra; stimulation; PMID 27252362
12. TGFRB1: listed by Yuzwa 2016
13. Tgfbr2 (TGF-beta receptor type-2): listed by ConnectomeDB2025; PMID 21518866

Ligand: Gdf10
Protein name: Growth/differentiation factor 10